Type: protein
Organism: Homo sapiens

Curated causal relations that act on it:
MYC (Myc proto-oncogene protein) increases the expression of [this protein] by transcriptional regulation.
  Evidence (PMID 41663153; Homo sapiens, PANC-1 cell): Dual-luciferase assays confirmed that YY1 and c-MYC significantly promoted the luciferase activity of the wild-type [this protein] promoter, whereas the activation effect was abrogated by the mutant-type [this protein] promoter. c-MYC significantly promoted the luciferase activity of the wild-type [this protein] promoter, whereas the activation effect was abrogated by the mutant-type [this protein] promoter

YY1 (Transcriptional repressor protein YY1) increases the expression of [this protein] by transcriptional regulation.
  Evidence (PMID 41663153; Homo sapiens, PANC-1 cell): Dual-luciferase assays confirmed that YY1 significantly promoted the luciferase activity of the wild-type [this protein] promoter, whereas the activation effect was abrogated by the mutant-type [this protein] promoter

EIF4E (Eukaryotic translation initiation factor 4E) up-regulates the activity of [this protein] by translation regulation.
  Evidence (PMID 28918902; Mus musculus, MEF cell): In this study, we demonstrate that mTORC1 stimulates mitochondrial fission via 4E-BP-mediated translational regulation of the mitochondrial fission factor [this protein]. Suppression of mTORC1 activity by pharmacological or genetic means causes mitochondrial hyperfusion, branching, and circularization. This is a consequence of downregulation of [this protein] levels via the mTORC1/4E-BP pathway, thereby eliciting changes in phosphorylation and localization of the mitochondrial fission factor DRP1

padnarsertib (chemical) down-regulates the activity of [this protein] by chemical inhibition.
  Evidence (PMID 41663153; Homo sapiens, PANC-1 cell): [this protein] inhibitor KPT 9274 (ATG-019) enhances the immune-sensitivity of liver metastatic pancreatic cancer.

Regulated entity: MTFP1
Identifier: Q9UDX5
Protein name: Mitochondrial fission process protein 1